O-[5'-(adenylyl-(5'->3')-adenylyl)]-L-tyrosyl-[protein] + ATP = O-[5'-(adenylyl-(5'->3')-adenylyl-(5'->3')-adenylyl)]-L-tyrosyl-[protein] + diphosphate
Rhea reaction RHEA:66532

Participants:
- O-[5'-(adenylyl-(5'->3')-adenylyl)]-L-tyrosyl-[protein]: GENERIC:17046; reactive part O-[5'-(adenyl-(5'->3')-adenyl)]-L-tyrosine residue (CHEBI:167160)
- ATP [ATP(4−)]: CHEBI:30616; formula C10H12N5O13P3, charge -4; SMILES Nc1ncnc2c1ncn2[C@@H]1O[C@H](COP(=O)([O-])OP(=O)([O-])OP(=O)([O-])[O-])[C@@H](O)[C@H]1O
- O-[5'-(adenylyl-(5'->3')-adenylyl-(5'->3')-adenylyl)]-L-tyrosyl-[protein]: GENERIC:17047; reactive part O-[5'-(adenyl-(5'->3')-adenyl-(5'->3')-adenyl)]-L-tyrosine residue (CHEBI:167161)
- diphosphate [diphosphate(3−)]: CHEBI:33019; formula HO7P2, charge -3; SMILES O=P([O-])([O-])OP(=O)([O-])O
Reaction SMILES (left to right): *N[C@@H](CC1=CC=C(OP(=O)([O-])OC[C@H]2O[C@@H](N3/C=N\C4=C(N)N=CN=C43)[C@H](O)[C@@H]2OP(=O)([O-])OC[C@H]2O[C@@H](N3/C=N\C4=C(N)N=CN=C43)[C@H](O)[C@@H]2O)C=C1)C(*)=O.NC1=NC=NC2=C1N=CN2[C@@H]1O[C@H](COP(=O)([O-])OP(=O)([O-])OP(=O)([O-])[O-])[C@@H](O)[C@H]1O>>*N[C@@H](CC1=CC=C(OP(=O)([O-])OC[C@H]2O[C@@H](N3/C=N\C4=C(N)N=CN=C43)[C@H](O)[C@@H]2OP(=O)([O-])OC[C@H]2O[C@@H](N3/C=N\C4=C(N)N=CN=C43)[C@H](O)[C@@H]2OP(=O)([O-])OC[C@H]2O[C@@H](N3/C=N\C4=C(N)N=CN=C43)[C@H](O)[C@@H]2O)C=C1)C(*)=O.O=P([O-])([O-])OP(=O)([O-])O
Status: approved, chemically balanced.

Enzymes curated in Swiss-Prot (1 proteins, 1 organisms):
- Shewanella oneidensis (strain ATCC 700550 / JCM 31522 / CIP 106686 / LMG 19005 / NCIMB 14063 / MR-1): mntA, Protein adenylyltransferase MntA (Q8ECH7; experimental; PMID:33045733)

Literature: PMID:33045733
